A biosynthetic gene cluster
Organism: Streptomyces seoulensis (NCBI taxon 73044)
Biosynthetic class: PKS
Locus: MK599163.1, positions 1-76762. Evidence linking the locus to the compound: Heterologous expression
Annotation: completeness unknown, quality questionable.

Genes, in cluster order
QES95459.1 (195 aa, + strand): hypothetical protein
QES95460.1 (1001 aa, + strand): ATP-dependent helicase
QES95461.1 (921 aa, + strand): hypothetical protein
QES95462.1 (419 aa, - strand): MFS transporter. predicted role: transport
QES95463.1 (132 aa, + strand): hypothetical protein
QES95464.1 (343 aa, + strand): aminotransferase. predicted role: biosynthetic, additional; domain order Aminotran_1_2
QES95465.1 (212 aa, - strand): SAM-dependent methyltransferase. predicted role: biosynthetic, additional; domain order oMT
QES95466.1 (312 aa, - strand): MerR family transcriptional regulator. predicted role: regulatory
QES95467.1 (232 aa, - strand): kinase. predicted role: other
QES95468.1 (536 aa, - strand): 3-(3-hydroxyphenyl)propionate hydroxylase. predicted role: biosynthetic, additional
QES95469.1 (144 aa, - strand): aminodehydroquinate dehydratase
QES95470.1 (393 aa, + strand): AHBA synthase. predicted role: biosynthetic, additional; domain order Aminotran_1_2
QES95471.1 (359 aa, + strand): oxidoreductase. predicted role: biosynthetic, additional
QES95472.1 (228 aa, + strand): phosphatase. predicted role: biosynthetic, additional
QES95473.1 (340 aa, + strand): aminodehydroquinate synthase. predicted role: biosynthetic, additional; domains Fe-ADH, DHQ_synthase
QES95474.1 (5417 aa, + strand): type I polyketide synthase. predicted role: biosynthetic; domain order CAL_domain - PKS_KR - ACP - PKS_KS(Modular-KS) - PKS_AT - PKS_DH - PKS_KR - PKS_PP - PKS_KS(Modular-KS) - PKS_AT - PKS_DHt - PKS_PP - PKS_KS(Modular-KS) - PKS_AT - PKS_KR - ACP - PKS_Docking_Cterm
QES95475.1 (1849 aa, + strand): type I polyketide synthase. predicted role: biosynthetic; domain order PKS_KS(Modular-KS) - PKS_AT - PKS_DH - PKS_KR - ACP - PKS_Docking_Cterm
QES95476.1 (1835 aa, + strand): type I polyketide synthase. predicted role: biosynthetic; domain order PKS_KS(Modular-KS) - PKS_AT - PKS_DH - PKS_KR - PKS_PP - PKS_Docking_Cterm
QES95477.1 (1114 aa, + strand): type I polyketide synthase. predicted role: biosynthetic; domain order PKS_Docking_Nterm - PKS_KS(Modular-KS) - PKS_AT - ACP - PKS_Docking_Cterm
QES95478.1 (1848 aa, + strand): type I polyketide synthase. predicted role: biosynthetic; domain order PKS_Docking_Nterm - PKS_KS(Modular-KS) - PKS_AT - PKS_DH - PKS_KR - PKS_PP
QES95479.1 (1773 aa, + strand): type I polyketide synthase. predicted role: biosynthetic; domain order PKS_KS(Modular-KS) - PKS_AT - PKS_DH - PKS_KR - PKS_PP
QES95480.1 (245 aa, + strand): amide synthase
QES95481.1 (507 aa, + strand): FAD-linked oxidase. predicted role: biosynthetic, additional
QES95482.1 (254 aa, + strand): type II thioesterase. predicted role: biosynthetic, additional; domain order Thioesterase
QES95483.1 (426 aa, + strand): DAHP synthase
QES95484.1 (300 aa, + strand): dehydrogenase. predicted role: biosynthetic, additional; domains DXP_synthase_N
QES95485.1 (326 aa, + strand): 2-oxoisovalerate. predicted role: biosynthetic, additional
QES95486.1 (92 aa, + strand): dihydrolipoamide succinyltransferase
QES95487.1 (81 aa, + strand): acyl carrier protein. predicted role: biosynthetic, additional; domain order PP-binding
QES95488.1 (307 aa, + strand): 3-oxoacyl-(acyl-carrier-protein)-synthase III. predicted role: biosynthetic, additional; domains fabH
QES95489.1 (383 aa, + strand): alcohol dehydrogenase BadC. predicted role: biosynthetic, additional
QES95490.1 (920 aa, + strand): LuxR-family transcriptional regulator. predicted role: regulatory
QES95491.1 (209 aa, - strand): nitroreductase. predicted role: biosynthetic, additional; domains PF00881
QES95492.1 (290 aa, - strand): shikimate/quinate dehydrogenase. predicted role: biosynthetic, additional; domains ThiF
QES95493.1 (257 aa, - strand): putative discrete thioesterase. predicted role: biosynthetic, additional; domain order Thioesterase
QES95494.1 (434 aa, + strand): 3-oxoadipate enol-lactonase. predicted role: biosynthetic, additional; domains PF00561, Abhydrolase_6

References: PMID 31033301, doi:10.1021/acs.orglett.9b01237

This cluster makes ansaseomycin A, ansaseomycin B (MIBiG BGC0002453).

Compounds
ansaseomycin A: C32H35NO8, 561.2363 Da; SMILES C[C@@H]1/C=C/[C@@H](O)[C@H](C)C(/C(CC(C)C)=C/[C@@H]2C=C[C@@H]3CC(N[C@@]34[C@@H]2C(C5=C(C(O)=C(C)C(O)=C5C4=O)C1=O)=O)=O)=O; bioactivity: Cytotoxicity; structure evidence: X-ray crystallography [doi:10.1021/acs.orglett.9b01237]; database ids npatlas:NPA026783, pubchem:146683202
ansaseomycin B: C32H35NO8, 561.2363 Da; SMILES C/C1=C\C[C@@H](O)[C@H](C)C(=O)/C(CC(C)C)=C/[C@@H]2C=C[C@@H]3CC(=O)N[C@]34C(=O)C3=C(O)C(C)=C(O)C(=C3C(=O)[C@H]24)C1=O; structure evidence: X-ray crystallography [doi:10.1021/acs.orglett.9b01237]; database ids npatlas:NPA026784, pubchem:146683203